Organism: Synechococcus sp. (strain ATCC 27144 / PCC 6301 / SAUG 1402/1) (Anacystis nidulans)

Member: Fructose-1,6-bisphosphatase class 1, gene fbp (syc1767_d), UniProt Q5N163, EC 3.1.3.11
  beta-D-fructose 1,6-bisphosphate + H2O = beta-D-fructose 6-phosphate + phosphate [RHEA:11064]
  Cofactors: Mg(2+)
  Location: Cytoplasm
  Evidence for the pathway: by sequence model
Member: D-fructose 1,6-bisphosphatase class 2/sedoheptulose 1,7-bisphosphatase, gene syc1015_d, UniProt Q5N3B5, EC 3.1.3.11, 3.1.3.37
  beta-D-fructose 1,6-bisphosphate + H2O = beta-D-fructose 6-phosphate + phosphate [RHEA:11064]
  D-sedoheptulose 1,7-bisphosphate + H2O = D-sedoheptulose 7-phosphate + phosphate [RHEA:17461]
  Cofactors: Mn(2+)

Pathway: Calvin cycle (carbohydrate biosynthesis) in Synechococcus sp. (strain ATCC 27144 / PCC 6301 / SAUG 1402/1) (Anacystis nidulans).
